Left side:
- 2-oxoglutarate [2-oxoglutarate(2−)] (outside): CHEBI:16810; formula C5H4O5, charge -2; SMILES O=C([O-])CCC(=O)C(=O)[O-]
- 3 x Na(+) [sodium(1+)] (outside): CHEBI:29101; formula Na, charge 1; SMILES [Na+]
Right side:
- 2-oxoglutarate [2-oxoglutarate(2−)] (inside): CHEBI:16810; formula C5H4O5, charge -2; SMILES O=C([O-])CCC(=O)C(=O)[O-]
- 3 x Na(+) [sodium(1+)] (inside): CHEBI:29101; formula Na, charge 1; SMILES [Na+]
Reaction SMILES (left to right): O=C([O-])CCC(=O)C(=O)[O-].[Na+].[Na+].[Na+]>>O=C([O-])CCC(=O)C(=O)[O-].[Na+].[Na+].[Na+]
Status: approved, transport across a membrane, chemically balanced.

Enzymes curated in Swiss-Prot (7 proteins, 4 organisms):
- Homo sapiens (Human): SLC13A2, Solute carrier family 13 member 2 (Q13183; experimental; PMID:10894787, PMID:9668069); SLC13A3, Na(+)/dicarboxylate cotransporter 3 (Q8WWT9; experimental; PMID:15561973, PMID:17356845, PMID:30635937, PMID:39622972, PMID:10794676)
- Mus musculus (Mouse): Slc13a3, Na(+)/dicarboxylate cotransporter 3 (Q91Y63; experimental; PMID:11287335); Slc13a2, Solute carrier family 13 member 2 (Q9ES88; by similarity)
- Rattus norvegicus (Rat): Slc13a2, Solute carrier family 13 member 2 (P70545; experimental; PMID:9691021, PMID:9694847); Slc13a3, Na(+)/dicarboxylate cotransporter 3 (Q9Z0Z5; curator inference; PMID:9920886)
- Oryctolagus cuniculus (Rabbit): SLC13A2, Solute carrier family 13 member 2 (Q28615; by similarity)

Literature: PMID:17356845, PMID:18365245, PMID:10794676, PMID:15561973

These participants make up RHEA:71939: 2-oxoglutarate(out) + 3 Na(+)(out) = 2-oxoglutarate(in) + 3 Na(+)(in)
